Sub-molecular network of CC, EC and VC
Bioinformatics prediction and analysis of hub genes and pathways of three types of gynecological cancer. Yanyan Liu, et al. Oncol Lett. 2019 Jul;18(1):617-628. PMC6539991, F5

Sub-molecular network of CC, EC and VC. Orange diamonds indicate a pathway and circles represent a gene. Red indicates genes in CC, yellow represent genes in EC and green indicates genes in VC. CC, cervical cancer; EC, endometrial cancer; VC, vulvar cancer.

Possible Homo sapiens genes, matched automatically to the figure's text: VEGFA, FGF2, BCL2, CCNA2, CDK1, IGF1
Possible Mus musculus genes, matched automatically to the figure's text: Vegfa, Fgf2, Bcl2, Ccna2, Cdk1, Igf1
